perfluorooctane sulfonic acid (part 7 of 39)
Mus musculus, Comparative Toxicogenomics Database, MeSH C076994

- [perfluorooctane sulfonic acid co-treated with Pectins] results in increased expression of CES1G mRNA (PMID 36331819)
- [perfluorooctane sulfonic acid co-treated with Cellulose] results in increased expression of CES2A mRNA (PMID 36331819)
- [perfluorooctane sulfonic acid co-treated with Dietary Fats co-treated with Dietary Carbohydrates] results in increased expression of CES2A protein (PMID 32991729)
- [perfluorooctane sulfonic acid co-treated with Inulin] results in increased expression of CES2A mRNA (PMID 36331819)
- [perfluorooctane sulfonic acid co-treated with Pectins] results in increased expression of CES2A mRNA (PMID 36331819)
- [Dietary Fats co-treated with perfluorooctane sulfonic acid] results in increased expression of CES2C mRNA (PMID 32979393, 33483757)
- [Dietary Fats co-treated with perfluorooctane sulfonic acid] results in increased expression of CES2C protein (PMID 32979393)
- [perfluorooctane sulfonic acid co-treated with Cellulose] results in increased expression of CES2C mRNA (PMID 36331819)
- [perfluorooctane sulfonic acid co-treated with Inulin] results in increased expression of CES2C mRNA (PMID 36331819)
- [perfluorooctane sulfonic acid co-treated with Pectins] results in increased expression of CES2C mRNA (PMID 36331819)
- [perfluorooctane sulfonic acid co-treated with Inulin] results in increased expression of CES2E mRNA (PMID 36331819)
- [perfluorooctane sulfonic acid co-treated with Cellulose] results in increased expression of CES2G mRNA (PMID 36331819)
- [perfluorooctane sulfonic acid co-treated with Pectins] results in decreased expression of CES3A mRNA (PMID 36331819)
- [perfluorooctane sulfonic acid co-treated with Cellulose] results in decreased expression of CES3B mRNA (PMID 36331819)
- [perfluorooctane sulfonic acid co-treated with Pectins] results in decreased expression of CES3B mRNA (PMID 36331819)
- [perfluorooctane sulfonic acid co-treated with Cellulose] results in decreased expression of CES4A mRNA (PMID 36331819)
- [perfluorooctane sulfonic acid co-treated with Pectins] results in decreased expression of CES4A mRNA (PMID 36331819)
- [perfluorooctane sulfonic acid co-treated with Pectins] results in increased expression of CETN3 mRNA (PMID 36331819)
- [perfluorooctane sulfonic acid co-treated with Cellulose] results in increased expression of CFAP126 mRNA (PMID 36331819)
- [perfluorooctane sulfonic acid co-treated with Inulin] results in increased expression of CFAP126 mRNA (PMID 36331819)
- [perfluorooctane sulfonic acid co-treated with Cellulose] results in decreased expression of CFAP97 mRNA (PMID 36331819)
- [perfluorooctane sulfonic acid co-treated with Cellulose] results in decreased expression of CFB mRNA (PMID 36331819)
- [perfluorooctane sulfonic acid co-treated with Inulin] results in decreased expression of CFB mRNA (PMID 36331819)
- [perfluorooctane sulfonic acid co-treated with Cellulose] results in decreased expression of CFH mRNA (PMID 36331819)
- [perfluorooctane sulfonic acid co-treated with Inulin] results in decreased expression of CFH mRNA (PMID 36331819)
- [perfluorooctane sulfonic acid co-treated with Cellulose] results in decreased expression of CFHR2 mRNA (PMID 36331819)
- [perfluorooctane sulfonic acid co-treated with Cellulose] results in decreased expression of CFHR4 mRNA (PMID 36331819)
- [perfluorooctane sulfonic acid co-treated with Cellulose] results in decreased expression of CFI mRNA (PMID 36331819)
- [perfluorooctane sulfonic acid co-treated with Inulin] results in decreased expression of CFI mRNA (PMID 36331819)
- [perfluorooctane sulfonic acid co-treated with Pectins] results in decreased expression of CFI mRNA (PMID 36331819)
- [perfluorooctane sulfonic acid co-treated with Cellulose] results in increased expression of CFL1 mRNA (PMID 36331819)
- [perfluorooctane sulfonic acid co-treated with Cellulose] results in decreased expression of CFLAR mRNA (PMID 36331819)
- [perfluorooctane sulfonic acid co-treated with Cellulose] results in increased expression of CFP mRNA (PMID 36331819)
- [perfluorooctane sulfonic acid co-treated with Inulin] results in decreased expression of CFTR mRNA (PMID 36331819)
- [perfluorooctane sulfonic acid co-treated with Cellulose] results in increased expression of CGAS mRNA (PMID 36331819)
- [perfluorooctane sulfonic acid co-treated with Cellulose] results in decreased expression of CGGBP1 mRNA (PMID 36331819)
- [perfluorooctane sulfonic acid co-treated with Pectins] results in decreased expression of CGGBP1 mRNA (PMID 36331819)
- [perfluorooctane sulfonic acid co-treated with Cellulose] results in decreased expression of CGN mRNA (PMID 36331819)
- [perfluorooctane sulfonic acid co-treated with Inulin] results in decreased expression of CGN mRNA (PMID 36331819)
- [perfluorooctane sulfonic acid co-treated with Pectins] results in decreased expression of CGN mRNA (PMID 36331819)
- [perfluorooctane sulfonic acid co-treated with Cellulose] results in decreased expression of CGNL1 mRNA (PMID 36331819)
- [perfluorooctane sulfonic acid co-treated with Pectins] results in decreased expression of CGNL1 mRNA (PMID 36331819)
- [perfluorooctane sulfonic acid co-treated with Inulin] results in decreased expression of CGREF1 mRNA (PMID 36331819)
- [perfluorooctane sulfonic acid co-treated with Cellulose] results in increased expression of CHADL mRNA (PMID 36331819)
- [perfluorooctane sulfonic acid co-treated with Pectins] results in increased expression of CHADL mRNA (PMID 36331819)
- [perfluorooctane sulfonic acid co-treated with Cellulose] results in decreased expression of CHAER1 mRNA (PMID 36331819)
- [perfluorooctane sulfonic acid co-treated with Cellulose] results in increased expression of CHCHD10 mRNA (PMID 36331819)
- [perfluorooctane sulfonic acid co-treated with Pectins] results in increased expression of CHCHD3 mRNA (PMID 36331819)
- [perfluorooctane sulfonic acid co-treated with Cellulose] results in increased expression of CHCHD5 mRNA (PMID 36331819)
- [perfluorooctane sulfonic acid co-treated with Inulin] results in increased expression of CHCHD5 mRNA (PMID 36331819)
- [perfluorooctane sulfonic acid co-treated with Pectins] results in increased expression of CHCHD5 mRNA (PMID 36331819)
- [perfluorooctane sulfonic acid co-treated with Cellulose] results in increased expression of CHCHD6 mRNA (PMID 36331819)
- [perfluorooctane sulfonic acid co-treated with Inulin] results in increased expression of CHCHD6 mRNA (PMID 36331819)
- [perfluorooctane sulfonic acid co-treated with Pectins] results in increased expression of CHCHD6 mRNA (PMID 36331819)
- [perfluorooctane sulfonic acid co-treated with Cellulose] results in increased expression of CHD1L mRNA (PMID 36331819)
- [perfluorooctane sulfonic acid co-treated with Inulin] results in decreased expression of CHD4 mRNA (PMID 36331819)
- [perfluorooctane sulfonic acid co-treated with Pectins] results in decreased expression of CHD6 mRNA (PMID 36331819)
- [perfluorooctane sulfonic acid co-treated with Pectins] results in increased expression of CHEK1 mRNA (PMID 36331819)
- [perfluorooctane sulfonic acid co-treated with Cellulose] results in decreased expression of CHFR mRNA (PMID 36331819)
- [perfluorooctane sulfonic acid co-treated with Inulin] results in decreased expression of CHFR mRNA (PMID 36331819)
- [perfluorooctane sulfonic acid co-treated with Cellulose] results in increased expression of CHI3L1 mRNA (PMID 36331819)
- [perfluorooctane sulfonic acid co-treated with Pectins] results in increased expression of CHI3L1 mRNA (PMID 36331819)
- [perfluorooctane sulfonic acid co-treated with Cellulose] results in decreased expression of CHIC1 mRNA (PMID 36331819)
- [perfluorooctane sulfonic acid co-treated with Cellulose] results in increased expression of CHID1 mRNA (PMID 36331819)
- [perfluorooctane sulfonic acid co-treated with Inulin] results in increased expression of CHID1 mRNA (PMID 36331819)
- [perfluorooctane sulfonic acid co-treated with Pectins] results in increased expression of CHID1 mRNA (PMID 36331819)
- [perfluorooctane sulfonic acid co-treated with Cellulose] results in decreased expression of CHKA mRNA (PMID 36331819)
- [perfluorooctane sulfonic acid co-treated with Inulin] results in decreased expression of CHKA mRNA (PMID 36331819)
- [perfluorooctane sulfonic acid co-treated with Pectins] results in decreased expression of CHKA mRNA (PMID 36331819)
- [perfluorooctane sulfonic acid co-treated with Cellulose] results in increased expression of CHMP2B mRNA (PMID 36331819)
- [perfluorooctane sulfonic acid co-treated with Pectins] results in increased expression of CHMP2B mRNA (PMID 36331819)
- [perfluorooctane sulfonic acid co-treated with Cellulose] results in increased expression of CHMP3 mRNA (PMID 36331819)
- [perfluorooctane sulfonic acid co-treated with Cellulose] results in decreased expression of CHMP7 mRNA (PMID 36331819)
- [perfluorooctane sulfonic acid co-treated with Cellulose] results in decreased expression of CHP1 mRNA (PMID 36331819)
- [perfluorooctane sulfonic acid co-treated with Pectins] results in decreased expression of CHP1 mRNA (PMID 36331819)
- [perfluorooctane sulfonic acid co-treated with Inulin] results in decreased expression of CHPF mRNA (PMID 36331819)
- [perfluorooctane sulfonic acid co-treated with Pectins] results in decreased expression of CHPF mRNA (PMID 36331819)
- [perfluorooctane sulfonic acid co-treated with Pectins] results in decreased expression of CHPF2 mRNA (PMID 36331819)
- [perfluorooctane sulfonic acid co-treated with Inulin] results in increased expression of CHPT1 mRNA (PMID 36331819)
- [perfluorooctane sulfonic acid co-treated with Inulin] results in decreased expression of CHRM3 mRNA (PMID 36331819)
- [perfluorooctane sulfonic acid co-treated with Cellulose] results in decreased expression of CHRNA1OS mRNA (PMID 36331819)
- [perfluorooctane sulfonic acid co-treated with Cellulose] results in decreased expression of CHRNA2 mRNA (PMID 36331819)
- [perfluorooctane sulfonic acid co-treated with Inulin] results in decreased expression of CHRNB1 mRNA (PMID 36331819)
- [perfluorooctane sulfonic acid co-treated with Pectins] results in increased expression of CHRNE mRNA (PMID 36331819)
- [perfluorooctane sulfonic acid co-treated with Pectins] results in decreased expression of CHST12 mRNA (PMID 36331819)
- [perfluorooctane sulfonic acid co-treated with Inulin] results in decreased expression of CHST15 mRNA (PMID 36331819)
- [perfluorooctane sulfonic acid co-treated with Cellulose] results in decreased expression of CHSY3 mRNA (PMID 36331819)
- [perfluorooctane sulfonic acid co-treated with Cellulose] results in increased expression of CHTF18 mRNA (PMID 36331819)
- [perfluorooctane sulfonic acid co-treated with Cellulose] results in decreased expression of CHTF8 mRNA (PMID 36331819)
- [perfluorooctane sulfonic acid co-treated with Pectins] results in decreased expression of CHTOP mRNA (PMID 36331819)
- [perfluorooctane sulfonic acid co-treated with Cellulose] results in increased expression of CIAPIN1 mRNA (PMID 36331819)
- [perfluorooctane sulfonic acid co-treated with Inulin] results in increased expression of CIAPIN1 mRNA (PMID 36331819)
- [perfluorooctane sulfonic acid co-treated with Pectins] results in increased expression of CIART mRNA (PMID 36331819)
- [perfluorooctane sulfonic acid co-treated with Pectins] results in decreased expression of CIB2 mRNA (PMID 36331819)
- [perfluorooctane sulfonic acid co-treated with Cellulose] results in increased expression of CIB3 mRNA (PMID 36331819)
- [perfluorooctane sulfonic acid co-treated with Pectins] results in increased expression of CIB3 mRNA (PMID 36331819)
- [perfluorooctane sulfonic acid co-treated with Cellulose] results in decreased expression of CIC mRNA (PMID 36331819)
- [perfluorooctane sulfonic acid co-treated with Inulin] results in decreased expression of CIC mRNA (PMID 36331819)
- [Dietary Fats co-treated with perfluorooctane sulfonic acid] results in increased expression of CIDEA mRNA (PMID 32979393)
- [perfluorooctane sulfonic acid co-treated with Dietary Fats co-treated with Dietary Carbohydrates] results in increased expression of CIDEA mRNA (PMID 32991729)
- [perfluorooctane sulfonic acid co-treated with Inulin] results in increased expression of CIDEA mRNA (PMID 36331819)
- [perfluorooctane sulfonic acid co-treated with Cellulose] results in decreased expression of CIDEB mRNA (PMID 36331819)
- [perfluorooctane sulfonic acid co-treated with Inulin] results in decreased expression of CIDEB mRNA (PMID 36331819)
- [perfluorooctane sulfonic acid co-treated with Pectins] results in decreased expression of CIDEB mRNA (PMID 36331819)
- [perfluorooctane sulfonic acid co-treated with Inulin] results in decreased expression of CIP2A mRNA (PMID 36331819)
- [perfluorooctane sulfonic acid co-treated with Cellulose] results in increased expression of CIRBP mRNA (PMID 36331819)
- [perfluorooctane sulfonic acid co-treated with Cellulose] results in decreased expression of CISD2 mRNA (PMID 36331819)
- [perfluorooctane sulfonic acid co-treated with Cellulose] results in increased expression of CISD3 mRNA (PMID 36331819)
- [perfluorooctane sulfonic acid co-treated with Pectins] results in increased expression of CISD3 mRNA (PMID 36331819)
- [perfluorooctane sulfonic acid co-treated with Cellulose] results in decreased expression of CISH mRNA (PMID 36331819)
- [perfluorooctane sulfonic acid co-treated with Inulin] results in decreased expression of CISH mRNA (PMID 36331819)
- [perfluorooctane sulfonic acid co-treated with Cellulose] results in increased expression of CKAP2 mRNA (PMID 36331819)
- [perfluorooctane sulfonic acid co-treated with Pectins] results in increased expression of CKAP2 mRNA (PMID 36331819)
- [perfluorooctane sulfonic acid co-treated with Cellulose] results in increased expression of CKAP2L mRNA (PMID 36331819)
- [perfluorooctane sulfonic acid co-treated with Cellulose] results in increased expression of CKAP4 mRNA (PMID 36331819)
- [perfluorooctane sulfonic acid co-treated with Inulin] results in decreased expression of CKAP4 mRNA (PMID 36331819)
- [perfluorooctane sulfonic acid co-treated with Pectins] results in increased expression of CKS2 mRNA (PMID 36331819)
- [perfluorooctane sulfonic acid co-treated with Inulin] results in decreased expression of CLCA3A1 mRNA (PMID 36331819)
- [perfluorooctane sulfonic acid co-treated with Cellulose] results in increased expression of CLCF1 mRNA (PMID 36331819)
- [perfluorooctane sulfonic acid co-treated with Inulin] results in increased expression of CLCN2 mRNA (PMID 36331819)
- [perfluorooctane sulfonic acid co-treated with Cellulose] results in decreased expression of CLCN4 mRNA (PMID 36331819)
- [perfluorooctane sulfonic acid co-treated with Pectins] results in decreased expression of CLDN1 mRNA (PMID 36331819)
- SB 203580 inhibits the reaction [perfluorooctane sulfonic acid results in decreased expression of CLDN11 protein] (PMID 23761298)
- [perfluorooctane sulfonic acid co-treated with Cellulose] results in decreased expression of CLDN12 mRNA (PMID 36331819)
- [perfluorooctane sulfonic acid co-treated with Pectins] results in decreased expression of CLDN14 mRNA (PMID 36331819)
- [perfluorooctane sulfonic acid co-treated with Cellulose] results in decreased expression of CLDN2 mRNA (PMID 36331819)
- [perfluorooctane sulfonic acid co-treated with Inulin] results in increased expression of CLDN2 mRNA (PMID 36331819)
- [perfluorooctane sulfonic acid co-treated with Inulin] results in decreased expression of CLDN4 mRNA (PMID 36331819)
- [perfluorooctane sulfonic acid co-treated with Inulin] results in decreased expression of CLDN8 mRNA (PMID 36331819)
- [perfluorooctane sulfonic acid co-treated with Cellulose] results in decreased expression of CLDND1 mRNA (PMID 36331819)
- [perfluorooctane sulfonic acid co-treated with Cellulose] results in increased expression of CLEC12A mRNA (PMID 36331819)
- [perfluorooctane sulfonic acid co-treated with Inulin] results in decreased expression of CLEC16A mRNA (PMID 36331819)
- [perfluorooctane sulfonic acid co-treated with Cellulose] results in increased expression of CLEC1B mRNA (PMID 36331819)
- [perfluorooctane sulfonic acid co-treated with Inulin] results in increased expression of CLEC2H mRNA (PMID 36331819)
- [perfluorooctane sulfonic acid co-treated with Cellulose] results in increased expression of CLEC4A1 mRNA (PMID 36331819)
- [perfluorooctane sulfonic acid co-treated with Cellulose] results in increased expression of CLEC4A2 mRNA (PMID 36331819)
- [perfluorooctane sulfonic acid co-treated with Cellulose] results in increased expression of CLEC4E mRNA (PMID 36331819)
- [perfluorooctane sulfonic acid co-treated with Pectins] results in decreased expression of CLEC4G mRNA (PMID 36331819)
- [perfluorooctane sulfonic acid co-treated with Cellulose] results in increased expression of CLEC4N mRNA (PMID 36331819)
- [perfluorooctane sulfonic acid co-treated with Cellulose] results in increased expression of CLEC7A mRNA (PMID 36331819)
- [perfluorooctane sulfonic acid co-treated with Pectins] results in increased expression of CLEC7A mRNA (PMID 36331819)
- [perfluorooctane sulfonic acid co-treated with Cellulose] results in increased expression of CLIC1 mRNA (PMID 36331819)
- [perfluorooctane sulfonic acid co-treated with Cellulose] results in decreased expression of CLIC4 mRNA (PMID 36331819)
- [perfluorooctane sulfonic acid co-treated with Inulin] results in decreased expression of CLIC4 mRNA (PMID 36331819)
- [perfluorooctane sulfonic acid co-treated with Pectins] results in decreased expression of CLIC4 mRNA (PMID 36331819)
- [perfluorooctane sulfonic acid co-treated with Inulin] results in increased expression of CLIC5 mRNA (PMID 36331819)
- [perfluorooctane sulfonic acid co-treated with Cellulose] results in decreased expression of CLINT1 mRNA (PMID 36331819)
- [perfluorooctane sulfonic acid co-treated with Pectins] results in decreased expression of CLK1 mRNA (PMID 36331819)
- [perfluorooctane sulfonic acid co-treated with Cellulose] results in decreased expression of CLK3 mRNA (PMID 36331819)
- [perfluorooctane sulfonic acid co-treated with Pectins] results in decreased expression of CLK3 mRNA (PMID 36331819)
- [perfluorooctane sulfonic acid co-treated with Cellulose] results in decreased expression of CLMN mRNA (PMID 36331819)
- [perfluorooctane sulfonic acid co-treated with Cellulose] results in increased expression of CLN6 mRNA (PMID 36331819)
- [perfluorooctane sulfonic acid co-treated with Inulin] results in increased expression of CLN6 mRNA (PMID 36331819)
- [perfluorooctane sulfonic acid co-treated with Pectins] results in increased expression of CLN6 mRNA (PMID 36331819)
- [perfluorooctane sulfonic acid co-treated with Cellulose] results in decreased expression of CLN8 mRNA (PMID 36331819)
- [perfluorooctane sulfonic acid co-treated with Inulin] results in decreased expression of CLN8 mRNA (PMID 36331819)
- [perfluorooctane sulfonic acid co-treated with Cellulose] results in decreased expression of CLOCK mRNA (PMID 36331819)
- [perfluorooctane sulfonic acid co-treated with Cellulose] results in decreased expression of CLP1 mRNA (PMID 36331819)
- [perfluorooctane sulfonic acid co-treated with Cellulose] results in increased expression of CLPB mRNA (PMID 36331819)
- [perfluorooctane sulfonic acid co-treated with Inulin] results in increased expression of CLPB mRNA (PMID 36331819)
- [perfluorooctane sulfonic acid co-treated with Cellulose] results in increased expression of CLPP mRNA (PMID 36331819)
- [perfluorooctane sulfonic acid co-treated with Inulin] results in increased expression of CLPP mRNA (PMID 36331819)
- [perfluorooctane sulfonic acid co-treated with Pectins] results in increased expression of CLPP mRNA (PMID 36331819)
- [perfluorooctane sulfonic acid co-treated with Cellulose] results in decreased expression of CLPX mRNA (PMID 36331819)
- [perfluorooctane sulfonic acid co-treated with Pectins] results in decreased expression of CLPX mRNA (PMID 36331819)
- [perfluorooctane sulfonic acid co-treated with Inulin] results in decreased expression of CLSTN1 mRNA (PMID 36331819)
- [perfluorooctane sulfonic acid co-treated with Inulin] results in increased expression of CLSTN3 mRNA (PMID 36331819)
- [perfluorooctane sulfonic acid co-treated with Cellulose] results in increased expression of CLTB mRNA (PMID 36331819)
- [perfluorooctane sulfonic acid co-treated with Inulin] results in increased expression of CLTB mRNA (PMID 36331819)
- [perfluorooctane sulfonic acid co-treated with Cellulose] results in decreased expression of CLUH mRNA (PMID 36331819)
- [perfluorooctane sulfonic acid co-treated with Inulin] results in decreased expression of CLUH mRNA (PMID 36331819)
- [perfluorooctane sulfonic acid co-treated with Cellulose] results in increased expression of CLYBL mRNA (PMID 36331819)
- [perfluorooctane sulfonic acid co-treated with Inulin] results in increased expression of CLYBL mRNA (PMID 36331819)
- [perfluorooctane sulfonic acid co-treated with Pectins] results in increased expression of CLYBL mRNA (PMID 36331819)
- [perfluorooctane sulfonic acid co-treated with Cellulose] results in decreased expression of CMAH mRNA (PMID 36331819)
- [perfluorooctane sulfonic acid co-treated with Inulin] results in decreased expression of CMAH mRNA (PMID 36331819)
- [perfluorooctane sulfonic acid co-treated with Pectins] results in decreased expression of CMAH mRNA (PMID 36331819)
- [perfluorooctane sulfonic acid co-treated with Inulin] results in increased expression of CMAS mRNA (PMID 36331819)
- [perfluorooctane sulfonic acid co-treated with Cellulose] results in increased expression of CMBL mRNA (PMID 36331819)
- [perfluorooctane sulfonic acid co-treated with Inulin] results in increased expression of CMBL mRNA (PMID 36331819)
- [perfluorooctane sulfonic acid co-treated with Pectins] results in increased expression of CMBL mRNA (PMID 36331819)
- [perfluorooctane sulfonic acid co-treated with Inulin] results in increased expression of CMC1 mRNA (PMID 36331819)
- [perfluorooctane sulfonic acid co-treated with Cellulose] results in decreased expression of CMPK2 mRNA (PMID 36331819)
- [perfluorooctane sulfonic acid co-treated with Pectins] results in decreased expression of CMPK2 mRNA (PMID 36331819)
- [perfluorooctane sulfonic acid co-treated with Cellulose] results in increased expression of CMSS1 mRNA (PMID 36331819)
- [perfluorooctane sulfonic acid co-treated with Cellulose] results in increased expression of CMTM3 mRNA (PMID 36331819)
- [perfluorooctane sulfonic acid co-treated with Cellulose] results in decreased expression of CMTM6 mRNA (PMID 36331819)
- [perfluorooctane sulfonic acid co-treated with Cellulose] results in increased expression of CMTM7 mRNA (PMID 36331819)
- [perfluorooctane sulfonic acid co-treated with Inulin] results in increased expression of CNMD mRNA (PMID 36331819)
- [perfluorooctane sulfonic acid co-treated with Cellulose] results in decreased expression of CNNM4 mRNA (PMID 36331819)
- [perfluorooctane sulfonic acid co-treated with Cellulose] results in decreased expression of CNOT1 mRNA (PMID 36331819)
- [perfluorooctane sulfonic acid co-treated with Pectins] results in decreased expression of CNOT1 mRNA (PMID 36331819)
- [perfluorooctane sulfonic acid co-treated with Pectins] results in decreased expression of CNOT2 mRNA (PMID 36331819)
- [perfluorooctane sulfonic acid co-treated with Pectins] results in decreased expression of CNOT6L mRNA (PMID 36331819)
- [perfluorooctane sulfonic acid co-treated with Cellulose] results in decreased expression of CNOT8 mRNA (PMID 36331819)
- [perfluorooctane sulfonic acid co-treated with Cellulose] results in decreased expression of CNOT9 mRNA (PMID 36331819)
- [perfluorooctane sulfonic acid co-treated with Cellulose] results in decreased expression of CNPPD1 mRNA (PMID 36331819)
- [perfluorooctane sulfonic acid co-treated with Inulin] results in decreased expression of CNTLN mRNA (PMID 36331819)
- [perfluorooctane sulfonic acid co-treated with Cellulose] results in decreased expression of CNTNAP1 mRNA (PMID 36331819)
- [perfluorooctane sulfonic acid co-treated with Inulin] results in decreased expression of CNTNAP1 mRNA (PMID 36331819)
- [perfluorooctane sulfonic acid co-treated with Cellulose] results in decreased expression of CNTRL mRNA (PMID 36331819)
- [perfluorooctane sulfonic acid co-treated with Pectins] results in decreased expression of CNTRL mRNA (PMID 36331819)
- [perfluorooctane sulfonic acid co-treated with Cellulose] results in increased expression of COA6 mRNA (PMID 36331819)
- [perfluorooctane sulfonic acid co-treated with Pectins] results in increased expression of COA6 mRNA (PMID 36331819)
- [perfluorooctane sulfonic acid co-treated with Cellulose] results in increased expression of COASY mRNA (PMID 36331819)
- [perfluorooctane sulfonic acid co-treated with Inulin] results in increased expression of COASY mRNA (PMID 36331819)
- [perfluorooctane sulfonic acid co-treated with Pectins] results in increased expression of COASY mRNA (PMID 36331819)
- [perfluorooctane sulfonic acid co-treated with Cellulose] results in increased expression of COBL mRNA (PMID 36331819)
- [perfluorooctane sulfonic acid co-treated with Inulin] results in increased expression of COBL mRNA (PMID 36331819)
- [perfluorooctane sulfonic acid co-treated with Pectins] results in increased expression of COBL mRNA (PMID 36331819)
- [perfluorooctane sulfonic acid co-treated with Inulin] results in decreased expression of COBLL1 mRNA (PMID 36331819)
- [perfluorooctane sulfonic acid co-treated with Cellulose] results in decreased expression of COG7 mRNA (PMID 36331819)
- [perfluorooctane sulfonic acid co-treated with Cellulose] results in increased expression of COL14A1 mRNA (PMID 36331819)
- [perfluorooctane sulfonic acid co-treated with Inulin] results in decreased expression of COL14A1 mRNA (PMID 36331819)
- [perfluorooctanoic acid co-treated with perfluorooctane sulfonic acid co-treated with perfluoro-n-nonanoic acid co-treated with perfluorohexanesulfonic acid co-treated with ammonium 2,3,3,3-tetrafluoro-2-(heptafluoropropoxy)-propanoate] results in decreased expression of COL14A1 mRNA (PMID 36270329)
- [perfluorooctane sulfonic acid co-treated with Cellulose] results in decreased expression of COL15A1 mRNA (PMID 36331819)
- [perfluorooctane sulfonic acid co-treated with Inulin] results in decreased expression of COL15A1 mRNA (PMID 36331819)
- [perfluorooctane sulfonic acid co-treated with Pectins] results in decreased expression of COL15A1 mRNA (PMID 36331819)
- [perfluorooctane sulfonic acid co-treated with Cellulose] results in decreased expression of COL18A1 mRNA (PMID 36331819)
- [perfluorooctane sulfonic acid co-treated with Cellulose] results in increased expression of COL1A1 mRNA (PMID 36331819)
- [perfluorooctane sulfonic acid co-treated with Pectins] results in increased expression of COL1A1 mRNA (PMID 36331819)
- [perfluorooctanoic acid co-treated with perfluorooctane sulfonic acid co-treated with ammonium 2,3,3,3-tetrafluoro-2-(heptafluoropropoxy)-propanoate co-treated with perfluorobutanesulfonic acid] results in increased expression of COL1A1 mRNA (PMID 39141488)
- [perfluorooctane sulfonic acid co-treated with Cellulose] results in increased expression of COL1A2 mRNA (PMID 36331819)
- [perfluorooctane sulfonic acid co-treated with Inulin] results in decreased expression of COL1A2 mRNA (PMID 36331819)
- [perfluorooctane sulfonic acid co-treated with Cellulose] results in increased expression of COL3A1 mRNA (PMID 36331819)
- [perfluorooctane sulfonic acid co-treated with Cellulose] results in increased expression of COL4A1 mRNA (PMID 36331819)
- [perfluorooctanoic acid co-treated with perfluorooctane sulfonic acid co-treated with ammonium 2,3,3,3-tetrafluoro-2-(heptafluoropropoxy)-propanoate co-treated with perfluorobutanesulfonic acid] results in increased expression of COL4A1 mRNA (PMID 39141488)
- [perfluorooctane sulfonic acid co-treated with Cellulose] results in increased expression of COL4A2 mRNA (PMID 36331819)
- [perfluorooctane sulfonic acid co-treated with Cellulose] results in increased expression of COL5A1 mRNA (PMID 36331819)
- [perfluorooctane sulfonic acid co-treated with Cellulose] results in increased expression of COL6A1 mRNA (PMID 36331819)
- [perfluorooctane sulfonic acid co-treated with Inulin] results in decreased expression of COL6A1 mRNA (PMID 36331819)
- [perfluorooctane sulfonic acid co-treated with Cellulose] results in increased expression of COL6A2 mRNA (PMID 36331819)
- [perfluorooctane sulfonic acid co-treated with Inulin] results in decreased expression of COL6A2 mRNA (PMID 36331819)
- [perfluorooctane sulfonic acid co-treated with Inulin] results in decreased expression of COL6A3 mRNA (PMID 36331819)
- [perfluorooctane sulfonic acid co-treated with Cellulose] results in decreased expression of COLEC10 mRNA (PMID 36331819)
- [perfluorooctane sulfonic acid co-treated with Inulin] results in decreased expression of COLEC11 mRNA (PMID 36331819)
- [perfluorooctane sulfonic acid co-treated with Cellulose] results in increased expression of COLEC12 mRNA (PMID 36331819)
- [perfluorooctane sulfonic acid co-treated with Inulin] results in increased expression of COLEC12 mRNA (PMID 36331819)
